The role of Wnt signaling in hiPSC-CM differentiation
Deciphering Role of Wnt Signalling in Cardiac Mesoderm and Cardiomyocyte Differentiation from Human iPSCs: Four-dimensional control of Wnt pathway for hiPSC-CMs differentiation. Meng Zhao, et al. Sci Rep. 2019;9:19389. PMC6920374, F6

The role of Wnt signaling in hiPSC-CM differentiation. Wnt signaling is required to reduce pluripotency, limit endodermal specification (SOX17, FOXA2), and promote mesendodermal (Bry, EOMES) commitment in differentiating hiPSCs; however, excessive Wnt activation directs the cells toward the paraxial/presomitic mesoderm lineage (CDX1, CDX2, PAX1). The Gi(I/M)Wi protocol enables researchers to balance these antagonistic effects of Wnt activity for maximum cardiac mesodermal specification and hiPSC-CM yield by adjusting the CHIR initiation and maintenance doses for different hiPSC lines (e.g., hciPSCs or hdiPSCs) and culture systems (e.g., monolayer or suspension), or to incorporate other factors such as insulin, which increases cell survival and proliferation but partially limits Wnt activity.

Candidate Homo sapiens genes, from OCR of the figure and alias matching: SOX17, FOXA2, EOMES, PDGFRA, KDR, MESP1
